ZNF529-AS1 (Homo sapiens): relations recorded in Comparative Toxicogenomics Database

ZNF529-AS1 is affected by CH-223191 [PMID 28655636]; nickel atom [PMID 25583101].